Organism: Coxiella burnetii (strain RSA 493 / Nine Mile phase I)

Sub-pathway: CoA from (R)-pantothenate
Step 1 of 5: Pantothenate kinase, gene coaA (CBU_0199), UniProt Q83EV9, EC 2.7.1.33
  (R)-pantothenate + ATP = (R)-4'-phosphopantothenate + ADP + H(+) [RHEA:16373]
  Location: Cytoplasm
  Evidence for the pathway: by sequence model
Step 4 of 5: Phosphopantetheine adenylyltransferase, gene coaD (CBU_0288), UniProt Q83EM7, EC 2.7.7.3
  (R)-4'-phosphopantetheine + ATP + H(+) = 3'-dephospho-CoA + diphosphate [RHEA:19801]
  Cofactors: Mg(2+)
  Location: Cytoplasm
  Evidence for the pathway: by sequence model
Step 5 of 5: Dephospho-CoA kinase, gene coaE (CBU_0152), UniProt Q83F01, EC 2.7.1.24
  3'-dephospho-CoA + ATP = ADP + CoA + H(+) [RHEA:18245]
  Location: Cytoplasm
  Evidence for the pathway: by sequence model

Pathway: coenzyme A biosynthesis (cofactor biosynthesis) in Coxiella burnetii (strain RSA 493 / Nine Mile phase I).
